Pathway: L-proline biosynthesis
Organism: Corynebacterium melassecola

Class: Amino-acid biosynthesis

Sub-pathway: L-glutamate 5-semialdehyde from L-glutamate
Step 1 of 2: Glutamate 5-kinase, gene proB, UniProt P0C1E3, EC 2.7.2.11
  L-glutamate + ATP = L-glutamyl 5-phosphate + ADP [RHEA:14877]
  Location: Cytoplasm
  Function: Catalyzes the transfer of a phosphate group to glutamate to form L-glutamate 5-phosphate.
  Evidence for the pathway: by sequence model
Step 2 of 2: Gamma-glutamyl phosphate reductase, gene proA, UniProt P0C1E1, EC 1.2.1.41
  L-glutamate 5-semialdehyde + phosphate + NADP(+) = L-glutamyl 5-phosphate + NADPH + H(+) [RHEA:19541]
  Location: Cytoplasm
  Evidence for the pathway: by sequence model

Sub-pathway: L-proline from L-glutamate 5-semialdehyde
Step 1 of 1: Pyrroline-5-carboxylate reductase, gene proC, UniProt P0C1E5, EC 1.5.1.2
  L-proline + NADP(+) = (S)-1-pyrroline-5-carboxylate + NADPH + 2 H(+) [RHEA:14109]
  L-proline + NAD(+) = (S)-1-pyrroline-5-carboxylate + NADH + 2 H(+) [RHEA:14105]
  Location: Cytoplasm
  Evidence for the pathway: by sequence model
